Organism: Bacillus subtilis 168
Source: SubtiWiki

Genes in order:
1. yvjA (BSU_35280): unknown
2. cccB (BSU_35270): cytochrome c551

Operon: yvjA to cccB operon
